A KEGG ortholog group

## Reactions catalysed
  Carbamoyl phosphate + L-Aspartate <=> Orthophosphate + N-Carbamoyl-L-aspartate (R01397)

## Pathways
  Pyrimidine metabolism (map00240)
  Alanine, aspartate and glutamate metabolism (map00250)
  Metabolic pathways (map01100)
  Biosynthesis of cofactors (map01240)

## Modules
  De novo pyrimidine biosynthesis, glutamine (+ PRPP) => UMP (M00051)

## Functional classification
  Enzymes > 2. Transferases > 2.1  Transferring one-carbon groups > 2.1.3  Carboxy- and carbamoyltransferases > 2.1.3.2  this ortholog

The ortholog described above: aspartate carbamoyltransferase
KEGG ortholog K00608
Symbol: pyrBI
EC: 2.1.3.2

## Cross-references
  COG: COG0540 COG1781
  GO: 0004070

## References
  Ishihara K et al. Cloning and expression of the aspartate carbamoyltransferase gene from Treponema denticola. Appl Environ Microbiol 58:3399-403 (1992) PMID:1444372
